Jag1 (MGI:MGI:1095416)
Organism: Mus musculus
Type: Gene Ontology causal activity model

Annotated activities:
- Jag1 acts causally upstream of or within positive regulation of osteoblast differentiation [direct assay: PMID 23980096]
- Jag1 acts causally upstream of or within Notch signaling pathway (occurs in Sertoli cell) [genetic interaction: PMID 25406395]
- Jag1 acts causally upstream of or within Notch signaling pathway [direct assay: PMID 15574878]
- Jag1 acts causally upstream of or within blood vessel remodeling (occurs in yolk sac blood vessel) [mutant phenotype: PMID 10196361]
- Jag1 acts causally upstream of or within negative regulation of cell differentiation (occurs in lung) [mutant phenotype: PMID 15064243]
- Jag1 acts causally upstream of or within camera-type eye development (occurs in eye) [mutant phenotype: PMID 10196361]
- Jag1 acts causally upstream of or within negative regulation of fat cell differentiation [direct assay: PMID 15060169]
- Jag1 acts causally upstream of or within regulation of cell population proliferation [genetic interaction: PMID 25406395]
- Jag1 acts causally upstream of or within inner ear auditory receptor cell differentiation (occurs in organ of Corti; results in acquisition of features of cochlear outer hair cell) [mutant phenotype: PMID 16495313]
- Jag1 acts causally upstream of or within blood vessel remodeling (occurs in extraembryonic vascular system) [mutant phenotype: PMID 10196361]
- Jag1 acts causally upstream of or within inner ear auditory receptor cell differentiation (occurs in utricle; results in acquisition of features of auditory hair cell) [mutant phenotype: PMID 16495313]
- Jag1 acts causally upstream of or within ciliary body morphogenesis [mutant phenotype: PMID 23676271]
- Jag1 acts causally upstream of or within negative regulation of neuron differentiation [mutant phenotype: PMID 20081190]
- Jag1 acts causally upstream of or within positive regulation of myeloid cell differentiation [direct assay: PMID 15845452]
- Jag1 acts causally upstream of or within morphogenesis of an epithelial sheet [mutant phenotype: PMID 11861489]
- Jag1 acts causally upstream of or within animal organ morphogenesis [mutant phenotype: PMID 11181574]
- Jag1 has protein binding; input Notch1 [physical interaction: PMID 15574878]
- Jag1 has protein binding; input Mib1 [physical interaction: PMID 16000382]
Other statements:
- Jag1 (located in plasma membrane (part of organ of Corti; part of Deiter's cell)) [direct assay: PMID 16495313]
- Jag1 (located in plasma membrane (part of organ of Corti; part of pillar cell)) [direct assay: PMID 16495313]
- Jag1 (located in plasma membrane) [direct assay: PMID 16000382]